# RhaR regulon

Organism: Agrobacterium tumefaciens str. C58 (Cereon)
Source: RegPrecise 3
Regulator type: Transcription factor
Regulation mode: repressor
Size: 9 genes in 2 operons
Method: comparative genomics reconstruction; positions are relative to the first gene's start codon

Regulated operons:
Operon rhaEW-rhaI
  Sites: TCAATCA-(3)-ACGATCA at -158 (score 6.4); ATGAAAA-(3)-ATGATCG at -117 (score 5.6); ATGATCG-(3)-TTGATTG at -107 (score 6.7)
  rhaEW (Atu3485): Rhamnulose-1-phosphate aldolase (EC 4.1.2.19) / Lactaldehyde dehydrogenase (EC 1.2.1.22)
  rhaI (Atu3484): L-rhamnose isomerase (EC 5.3.1.14)
Operon rhaR-rhaF-rhaG-rhaH-rhaJ-rhaM-rhaK
  Sites: TCAATCA-(3)-ACGATCA at -111 (score 6.4); TTGATCG-(3)-TTGATTG at -60 (score 6.7)
  rhaR (Atu3486): Predicted transcriptional regulator for rhamnose utilization, DeoR family
  rhaF (Atu3487): L-rhamnose ABC transporter, periplasmic rhamnose-binding protein
  rhaG (Atu3488): L-rhamnose ABC transporter, duplicated ATP-binding component
  rhaH (Atu3489): L-rhamnose ABC transporter, permease component 1
  rhaJ (Atu3490): L-rhamnose ABC transporter, permease component 2
  rhaM (Atu3491): L-rhamnose mutarotase
  rhaK (Atu3492): putative rhamnulokinase

Biological process: Rhamnose utilization
Effector: Rhamnose
Regulator family: DeoR
Regulator locus tag: Atu3486
Regulog: RhaR - Rhizobiales
